ARHGAP44: pathway-derived functional interactions
Reactome functional interaction network. Organism: Homo sapiens.

- ARHGAP44 acts on [catalysis] RAC1.